# AMPK

Organism: Cricetulus griseus
Source: iPTMnet
Note: the organism is that of the substrates

Substrates (phosphorylation sites) (1):
- Hmgcr (3-hydroxy-3-methylglutaryl-CoA reductase): S871 (UniProt); PMID 8415689
